Caffeine
Cavia porcellus, Comparative Toxicogenomics Database, MeSH D002110

Caffeine results in increased activity of protein:
- RYR2 (PMID 18446524)

Interactions in context:
- Caffeine promotes the reaction [RYR2 protein results in increased abundance of Calcium] (PMID 18446524)
- Caffeine promotes the reaction [RYR2 protein results in increased secretion of Adenosine Triphosphate] (PMID 18446524)
